H1-1 (Homo sapiens): relations recorded in Comparative Toxicogenomics Database
This database curates links between chemicals and genes. Its gene-to-gene pairs are inferred by rule, often only because both genes are linked to the same chemical, so the cited papers may not show a direct effect.

H1-1 is affected by (-)-epigallocatechin 3-gallate [PMID 22079256]; Arsenic [PMID 31135185]; CGP 52608 [PMID 28238834]; Dasatinib [PMID 20579391]; N(alpha)-methyl-L-tryptophan [PMID 31054353]; benzo[a]pyrene [PMID 27901495]; bisphenol A [PMID 29275510, 33376534]; cadmium atom [PMID 35301059]; cobalt dichloride [PMID 19320972]; dioxygen [PMID 26516004]; hydroquinone O-beta-D-glucopyranoside [PMID 17103032]; kojic acid [PMID 16595896]; methylisothiazolinone [PMID 31629900]; paracetamol [PMID 26690555]; pesticide [PMID 28396702]; potassium chromate [PMID 22079256]; silicon dioxide [PMID 34973136]; sodium arsenite [PMID 25266719]; triclosan [PMID 34523531]; versicolorin A [PMID 32106047].
H1-1 is in a complex with RORA.